Reaction: (4E)-2-Oxohexenoic acid + H2O <=> 4-Hydroxy-2-oxohexanoic acid
KEGG reaction R05297

Equation:
(4E)-2-Oxohexenoic acid + H2O <=> 4-Hydroxy-2-oxohexanoic acid

Compounds:
- H2O (C00001, H2O)
- (4E)-2-Oxohexenoic acid (C06761, C6H8O3)
- 4-Hydroxy-2-oxohexanoic acid (C06762, C6H10O4)

Substrate-product pairs:
- (4E)-2-Oxohexenoic acid / 4-Hydroxy-2-oxohexanoic acid (RC01320)

Enzymes:
- 2-oxopent-4-enoate hydratase (EC 4.2.1.80)

Comment:
- XylJ
